Reaction: alpha-N-Peptidyl-L-glutamate (MNXM728953) + NH4(+) (MNXM729302) = alpha-N-Peptidyl-L-glutamine (MNXM729167) + H2O (WATER)
Not balanced or not checked.
Compounds:
- alpha-N-Peptidyl-L-glutamate (MNXM728953; seedM:cpd12424)
- NH4(+) (MNXM729302; chebi:28938), H4N, charge 1, SMILES [H][N+]([H])([H])[H]
- alpha-N-Peptidyl-L-glutamine (MNXM729167; seedM:cpd12425)
- H2O (WATER; mnx:WATER), H2O, charge 0, SMILES [H]O[H]

The same reaction in each source database:
- ModelSEED: H2O + alpha-N-Peptidyl-L-glutamine = NH3 + alpha-N-Peptidyl-L-glutamate

Names: alpha-N-Peptidyl-L-glutamine amidohydrolase; R04341; peptidyl-glutaminase
EC numbers: 3.5.1.43 (peptidyl-glutaminase)
Source identifiers: ModelSEED rxn06658
MetaNetX MNXR148667
